A biosynthetic gene cluster
Organism: Kitasatospora aureofaciens (NCBI taxon 1894)
Biosynthetic class: other
Locus: MK932017.1
Annotation: completeness unknown, quality questionable.

Genes, in cluster order
QCT05734.1 (225 aa, - strand): Tri1. predicted role: regulatory
QCT05735.1 (498 aa, + strand): Tri2. predicted role: transport
QCT05736.1 (522 aa, - strand): Tri3. predicted role: biosynthetic, additional; domain order AMP-binding
QCT05737.1 (462 aa, + strand): Tri4
QCT05738.1 (234 aa, + strand): Tri5. predicted role: biosynthetic, additional; domain order PKS_KR
QCT05739.1 (382 aa, + strand): Tri6. predicted role: biosynthetic, additional; domain order PKS_KS(Iterative-KS)
QCT05740.1 (186 aa, + strand): Tri7
QCT05741.1 (225 aa, + strand): Tri8
QCT05742.1 (247 aa, + strand): Tri9. predicted role: biosynthetic, additional; domains Flavoprotein
QCT05743.1 (490 aa, + strand): Tri10
QCT05744.1 (154 aa, + strand): Tri11
QCT05745.1 (143 aa, + strand): Tri12
QCT05746.1 (310 aa, + strand): Tri13. predicted role: biosynthetic, additional
QCT05747.1 (409 aa, + strand): Tri14
QCT05748.1 (249 aa, + strand): Tri15. predicted role: biosynthetic, additional
QCT05749.1 (565 aa, + strand): Tri16. predicted role: biosynthetic, additional
QCT05750.1 (555 aa, + strand): Tri17. predicted role: biosynthetic, additional; amp-binding domain accepting An acid hydrazine polyene (intermediate 14) (ACVS assay [doi:10.1101/2021.05.12.443849]; Structure-based inference [doi:10.1101/2021.05.12.443849]); domain order AMP-binding
QCT05751.1 (498 aa, + strand): Tri18. predicted role: biosynthetic, additional; domains DAO
QCT05752.1 (405 aa, + strand): Tri19. predicted role: other
QCT05753.1 (81 aa, + strand): Tri20
QCT05754.1 (645 aa, + strand): Tri21
QCT05755.1 (399 aa, + strand): Tri22. predicted role: biosynthetic, additional; domains Acyl-CoA_dh_N, Acyl-CoA_dh_M, Acyl-CoA_dh_1
QCT05756.1 (386 aa, + strand): Tri23
QCT05757.1 (429 aa, + strand): Tri24
QCT05758.1 (390 aa, - strand): Tri25. predicted role: other
QCT05759.1 (439 aa, + strand): Tri26. predicted role: biosynthetic, additional
QCT05760.1 (358 aa, + strand): Tri27. predicted role: biosynthetic, additional; domains DAO
QCT05761.1 (678 aa, + strand): Tri28. predicted role: biosynthetic, additional; domains MetRS-like
QCT05762.1 (513 aa, + strand): Tri29. predicted role: biosynthetic, additional; amp-binding domain accepting succinyl-hydrazinoacetic acid (ACVS assay [doi:10.1101/2021.05.12.443849]; Structure-based inference [doi:10.1101/2021.05.12.443849]); domain order AMP-binding
QCT05763.1 (90 aa, + strand): Tri30
QCT05764.1 (195 aa, + strand): Tri31. predicted role: biosynthetic, additional
QCT05765.1 (168 aa, + strand): Tri32

References: PMID 30589194, doi:10.1101/2021.05.12.443849

This cluster makes triacsin C (MIBiG BGC0001983).

Compounds
triacsin C: C11H17N3O, 207.1372 Da; SMILES CCC/C=C/C/C=C/C=C/C=N/NN=O; database ids pubchem:9576787